Regulator: 2-(2,6-dioxopiperidin-3-yl)-1H-isoindole-1,3(2H)-dione
Type: chemical
Organism: Homo sapiens
Identifier: CHEBI:74947

Targets:
2-(2,6-dioxopiperidin-3-yl)-1H-isoindole-1,3(2H)-dione (chemical) up-regulates the activity of CRBN by chemical activation. PMID 20223979